Organism: Homo sapiens
Source: DIANA-TarBase

Experimentally supported targets (74):
YARS1, CYB5R3, VCP, HTT, LPAR1, RPS15, CPSF3, FRMD6, EHD1, CDCA7, CENPB, PTPN1, TNC, ERRFI1, EPG5, EHD2, ACTN4, TXLNA, FOS, RTN4, NFIL3, UBE2D1, RING1, COPS3, MCL1,
EIF3L, ASPH, EPAS1, MCM3, PHGDH, BAZ2A, CDKN2A, SMC1A, PLEC, DUSP10, HSP90AB1, GPX4, TSHZ3, ACKR3, RGS3, LAPTM4B, RTL8A, PLOD2, ARHGAP35, CAVIN1, FSTL1, SSH1, PTPRF, HYOU1, PGK1,
ANKRD40, MYO1B, PRRC2A, MCMBP, ANKRD52, NOP14, NFKB2, CORO1C, ELK3, ITM2C, DMRT2, STAT1, PRP4K, TLN1, HERC4, CHD4, JUN, AHCY, RPN1, FOXM1, RNF24, PMM2, RNF115, DRG2

microRNA: hsa-miR-198
